Pathway figure: RANK signaling pathways
Paper: Biology of the RANKL–RANK–OPG System in Immunity, Bone, and Beyond. Matthew C. Walsh, et al. Front Immunol. 2014;5:511. PMC4202272, F1
Possible Homo sapiens genes, matched automatically to the figure's text: OSCAR, NFKB2, CBL, TRAF3, GAB2, TRAF2, TRAF5, SYK, TRAF6, BTK, TEC, TAB1, TMEM64, NFATC1, MITF

Caption: RANK signaling pathways. The RANK receptor lacks intrinsic enzymatic activity and therefore utilizes interaction with adaptor and docking proteins, including TRAFs 2, 3, 5, and 6, Gab2, and Cbl to activate downstream signaling. Gab2 and Cbl are associated with RANK-mediated activation of c-Src, PI3 kinase (PI3K), and Akt, while TRAFs 2 and 6 can activate the TAB1/TAB2/TAK1 complex, which (along with other upstream kinases) leads to activation of IKKβ and MAP kinases (MAPK). Activation of these pathways promotes translocation and activation of transcription factors including NFATc1, CREB, NFκB, AP-1, and MITF. Specific RANK-activated gene transcription varies depending on cell-type, but often involves feed forward expression of NFATc1, c-fos, and NFκB-related genes. RANK-associated TRAF3 has been implicated in negative regulation of the non-canonical NFκB2 pathway through regulation of the upstream kinase NIK. Inhibition of NIK is mediated by the TRAF3 RING finger domain, and is overcome when RANK activation by RANKL triggers autophagic/lysosomal degradation of TRAF3. While many of these mechanisms may be generalizable to various RANK-expressing cell-types, some mechanisms appear thus far to be osteoclast (OC) lineage-specific. The best characterized of these OC-associated mechanisms involves synergistic signaling between RANK and ITAM motif-containing proteins DAP12 and FcRγ (which associate with cell surface receptors OSCAR, PIR-A, or TREM-2) to activate the Syk-PLCγ pathway and flux calcium. This activity enhances NFATc1 and CREB activities. Synergy with RANK occurs via coordinate activation of Btk/Tec. RANK further regulates calcium flux in OC lineage cells by a mechanism involving transmembrane protein 64 (TMEM64) interaction with the sarcoplasmic endoplasmic reticulum Ca(2+) ATPase 2 (SERCA2). This mechanism further promotes CREB and NFATc1 activity.
